EC 2.7.1.36: mevalonate kinase (BRENDA) (part 5 of 5)
Reaction: ATP + (R)-mevalonate = ADP + (R)-5-phosphomevalonate

Purification:
- ammonium sulfate, Blue-Sepharose, ammonium sulfate, Sephadex G-150, ATP-agarose; Rattus norvegicus [Tanaka 1990]
- ammonium sulfate, Blue-Sepharose, DEAE-Trisacryl, ATP-agarose, Sephadex G-150; Sus scrofa [Soong Lee 1983]
- ammonium sulfate, calcium phosphate gel, DEAE-cellulose, Sephadex G-200, DEAE-cellulose, Sephadex G-150; Sus scrofa [Porter 1985]
- ammonium sulfate, protamine sulfate, ammonium sulfate, DEAE-cellulose; Oryctolagus cuniculus [Markley 1961]
- ammonium sulfate, Sephadex G-100; Pinus pinaster [Garcia-Peregrin 1973]
- ammonium sulfate, Sephadex G-100, DEAE-Sephadex; Agave americana [Suarez 1977]
- enzyme from cotyledons and leaves, ammonium sulfate, Sephadex G-200, DEAE-Sephadex; Phaseolus vulgaris [Gray 1973a]
- HiTrap affinity column chromatography; Aedes aegypti [Nyati 2015]
- HiTrap IMAC column chromatography and HiTrap Q column chromatography; Methanosarcina mazei [Primak 2011]
- Ni-NTA bead column chromatography, Resource 15Q column chromatography, and Superdex 200 gel filtration; Methanosarcina mazei [Zhuang 2012]
- Ni-NTA column chromatography and gel filtration; Bacopa monnieri [Kumari 2015]
- Ni-NTA column chromatography and Superdex 200 gel filtration; Trypanosoma cruzi [Ferreira 2016]
- precipitation at pH 4.5, Sephadex G-200, DEAE-Sephadex; Hevea brasiliensis [Williamson 1965]
- protamine sulfate, ammonium sulfate, acid treatment at pH 5.0, ammonium sulfate; Saccharomyces cerevisiae [Tchen 1958]
- protamine sulfate, ammonium sulfate, Sephadex G-100; Pinus pinaster [Suarez 1974]
- Q-Sepharose, Phenyl-Sepharose, Mono Q, Shodex KW 803; Catharanthus roseus [Schulte 2000a]
- recombinant dual-tagged His6-GST enzyme from Escherichia coli by affinity chromatography; Streptococcus pneumoniae [Kudoh 2009]
- recombinant enzyme; Staphylococcus aureus, Homo sapiens [Voynova 2004, Potter 1997b]
- recombinant His-tagged enzyme from Escherichia coli strain BL21(DE3) by nickel affinity chromatography; Methanosarcina mazei [Miller 2018]
- recombinant His-tagged enzyme from Escherichia coli strain BL21(DE3) by nickel affinity chromatography, dialysis, and anion exchange chromatography to homogeneity; Leishmania major [Sgraja 2007]
- recombinant His-tagged mevalonate kinase, hiTrap column; Rattus norvegicus [Chu 2003a]
- recombinant mevalonat kinase-glutathione S-transferase fusion protein, glutathione Sepharose beads; Homo sapiens [Hinson 1997]
- recombinant mevalonate kinase, 70°C heat treatment, Talon metal-affinity resin; Methanocaldococcus jannaschii [Huang 1999]
- recombinant mevalonate kinase, Fast Q, Phenyl-agarose; Rattus norvegicus [Potter 1997a]
- recombinant N-terminally His6-tagged enzyme from Escherichia coli strain BL21(DE3) by nickel affinity chromatography and gel filtration; Trypanosoma evansi [Duarte 2018]
- recombinant protein using His-tag; Enterococcus faecalis [Hedl 2004]
- recombinant proteins using His-tag; Rattus norvegicus [Chu 2003c]

Application:
- diagnostics (mutations in the mevalonate kinase gene cause the hyperimmunoglobulin D syndrome, HIDS, and are an appropriate marker for the disease); Homo sapiens [Steichen 2009]
- medicine (case study of patients with mevalonic aciduria. Patients display high urinary excretion of mevalonic acid. After the second year of life they developed mental retardation, ataxia and hypotonia as well as cerebellar atrophy of both hemispheres and vermis); Homo sapiens [Breton Martinez 2007]
- medicine (inhibition of HMG-CoA reductase by simvastatin treatment of LPS-stimulated peripheral blood mononuclear cells mimicks mevalonate kinase deficiency and results in increased interleukin-1beta secretion in Rac1/phosphatidylinositol-3 kinase-dependent manner. Results suggest that in mevalonate kinase deficiency, dysregulated isoprenoid biosynthesis activates Rac1/phosphatidylinositol-3 kinase/PKB resulting in caspase-1 activation with increased interleukin-1beta processing and release. Inhibition of Rac1 in LPS-stimulated peripheral blood mononuclear cells from patients with mevalonate kinase deficiency results in dramatic reduction in interleukin-1beta release); Homo sapiens [Kuijk 2008]
- medicine (inhibition of the isoprenoid pathway results in a dose-dependent reduction of amyloid formed. The inhibitory effects of lovastatin are reversible by addition of farnesol but not geranylgeraniol. Farnesyl transferase inhibition also inhibits amyloidogenesis); Homo sapiens [van der hilst 2008]
- medicine (luteinizing hormone receptor mRNA is up-regulated due to increased stability when estrogen negatively controls mevalonate kinase); Rattus norvegicus [Ikeda 2008]
- medicine (mouse model for typical mevalonate kinase deficiency can be obtained by treatment of BALB/c mice with aminobisphosphonate alendronate and bacterial muramyldipeptide. Exogenous isoprenoids geraniol, farnesol and geranylgeraniol are effective in prevention of the inflammation induced by alendronate/muramyldipeptide); Mus musculus [Marcuzzi 2008]
- medicine (no significant correlation between mutations in the mevalonate kinase gene and Behcet's disease. Of 97 patients, two had paired mutations in the mevalonate kinase gene and displayed typical features of Behcet's disease and mevalonate kinase deficiency); Homo sapiens [Kone-Paut 2007]
- medicine (patient with hyperimmunoglobulinemia D due to mutations of the gene coding for mevalonatekinase, and periodic fever syndrome. Treatment with etanercept with a dose of 0.8 mg/kg per week results in great improvement of both attacks and acute-phase response but with still persistent massive hepatosplenomegaly); Homo sapiens [Topaloglu 2008]
- medicine (patient with mevalonate kinase deficiency due to mutation Q390P and a four-base deletion c.475-478 delACTG. Patient shows high serum immunoglobulin D, elevated mevalonaciduria and low mevalonate kinase activity in lymphocytes. Patient was treated with subcutaneous doses of anakinra. Most disease manifestations regressed dramatically and no new flares have occurred); Homo sapiens [Lequerre 2007]
- medicine (patients with hyperimmunoglobulinemia D and periodic fever syndrome due to mutations V377I/I268T. Patients developed significant B cell cytopenia with hypogammaglobulinemia. Therapy of prednisone, azathioprine, and intravenous immunoglobulins resulted in reduced incidence and severity of febrile attacks); Homo sapiens [Sornsakrin 2008]
- medicine (potential target for drugs); Enterococcus faecalis [Hedl 2004]
- medicine (severe case of mevalonate kinase deficiency associated with nephritis. Patient is homozygous for mutation G336S, catalytic activity of the mutant enzyme is less than 1% of wild-type activity. Laboratory data obtained in a period of well-being show increased values of markers of inflammation, severe anemia, and high serum IgA values. Serum autoantibodies are undetectable. Treatment with interleukin 1 receptor antagonist anakinra resulted in normalization of the C-reactive protein, a rise in the hemoglobin value, and disappearance of proteinuria. Hematuria disappeared after 2 months of treatment); Homo sapiens [Nevyjel 2007]
- medicine clinical relevance of the measurement of IgD for diagnosis of mevalonate kinase deficiency is poor; Homo sapiens [Ammouri 2007]
- synthesis (production of amorpha-4,11-diene by an engineered strain of Escherichia coli containing codon-optimized MevT and amorphadiene synthase operons, and additional copies of mevalonate kinase and amorphadiene synthase genes, which could be identified as rate-limiting enzymes); Escherichia coli [Anthony 2008]

Names used:
- ATP: mevalonate 5-phosphotransferase; Bacopa monnieri [Kumari 2015]
- GbMVK; Ginkgo biloba [Chen 2017]
- mevalonate phosphokinase; Bacopa monnieri [Kumari 2015]
- MmMK; Methanosarcina mazei [Miller 2018]
- MVK; Homo sapiens, Rattus norvegicus, Mus musculus, Methanosarcina mazei, Saccharolobus solfataricus, Methanocaldococcus jannaschii, Aedes aegypti, Trypanosoma cruzi, Ginkgo biloba, Trypanosoma evansi [Hoffmann 2005, Qiu 2006, Takase 2009, Zhuang 2012, Primak 2011, Nishimura 2013, Yang 2002, Nyati 2015, Ferreira 2016, Chen 2017, Li 2020, Bahia 2017, Duarte 2018, Glinos 2018]
- SSO0383; Saccharolobus solfataricus [Nishimura 2013]
- TcMVK; Trypanosoma cruzi [Bahia 2017]
- TeMVK; Trypanosoma evansi [Duarte 2018]

KM (mM):
- 5.1 DL-mevalonate pH 7.0, 35°C; Oryctolagus cuniculus [Markley 1961]

Specific activity (µmol/min/mg):
- 0.11; Oryctolagus cuniculus [Markley 1961]

pH Optimum:
- 7 8; Oryctolagus cuniculus [Markley 1961]

Organism:
- hog; Sus scrofa [Soler 1979]

References:
[Tchen 1958] Tchen, T.T. Mevalonic kinase: purification and properties (1958), J. Biol. Chem., 233, 1100-1103.
[Markley 1961] Markley, K.; Smallan, E. Mevalonic kinase in rabbit liver (1961), Biochim. Biophys. Acta, 47, 327-335.
[Porter 1985] Porter, J.W. Mevalonate kinase (1985), Methods Enzymol., 110, 71-78.
[Soler 1979] Soler, M.; Jabalquinto, A.M.; Beytia, E. Hog liver mevalonate kinase: inactivation by pyridoxal-5-phosphate and evidence of dead-end inhibition by one of the substrates (1979), Int. J. Biochem., 10, 931-935.
[Soong Lee 1983] Soong Lee, C.; O'Sullivan, W.J. An improved purification procedure, an alternative assay and activation of mevalonate kinase by ATP (1983), Biochim. Biophys. Acta, 747, 215-224.
[Gray 1973a] Gray, J.C.; Kekwick, R.G.O. Mevalonate kinase in green leaves and etiolated cotyledons of the french bean Phaseolus vulgaris (1973), Biochem. J., 133, 335-347.
[Tanaka 1990] Tanaka, R.D.; Schafer, B.L.; Lee, L.Y.; Freudenberger, J.S.; Mosley, S.T. Purification and regulation of mevalonate kinase from rat liver (1990), J. Biol. Chem., 265, 2391-2398.
[Suarez 1977] Suarez, D.; Garcia-Peregrin, E. Properties and partial purification of mevalonate kinase from Agave americana (1977), Phytochemistry, 16, 661-665.
[Garcia-Peregrin 1973] Garcia-Peregrin, E.; Suarez, M.D.; Mayor, F. Isolation of two fractions with mevalonate kinase activity from Pinus pinaster and Agave americana (1973), FEBS Lett., 30, 15-17.
[Williamson 1965] Williamson, I.P.; Kekwick, R.G.O. The formation of 5-phosphomevalonate by mevalonate kinase in Hevea brasiliensis latex (1965), Biochem. J., 96, 862-871.
[Suarez 1974] Suarez, D.; Garcia-Peregrin, E.; Mayor, F. Mevalonate kinase from Pinus pinaster seedlings (1974), Phytochemistry, 13, 1059-1063.
[Hinson 1997] Hinson, D.D.; Chambliss, K.L.; Toth, M.J.; Tanaka, R.D.; Gibson, K.M. Post-translational regulation of mevalonate kinase by intermediates of the cholesterol and nonsterol isoprene biosynthetic pathways (1997), J. Lipid Res., 38, 2216-2223.
[Potter 1997a] Potter, D.; Wojnar, J.M.; Narasimhan, C.; Miziorko, H.M. Identification and functional characterization of an active-site lysine in mevalonate kinase (1997), J. Biol. Chem., 272, 5741-5746.
[Huang 1999] Huang, K.X.; Scott, A.I.; Bennett, G.N. Overexpression, purification, and characterization of the thermostable mevalonate kinase from Methanococcus jannaschii (1999), Protein Expr. Purif., 17, 33-40.
[Schulte 2000a] Schulte, A.E.; van der Heijden, R.; Verpoorte, R. Purification and characterization of mevalonate kinase from suspension-cultured cells of Catharanthus roseus (L.) G. Don (2000), Arch. Biochem. Biophys., 378, 287-298.
[Chu 2003a] Chu, X.; Li, D. Cloning, expression, and purification of His-tagged rat mevalonate kinase (2003), Protein Expr. Purif., 27, 165-170.
[Voynova 2004] Voynova, N.E.; Rios, S.E.; Miziorko, H.M. Staphylococcus aureus mevalonate kinase: isolation and characterization of an enzyme of the isoprenoid biosynthetic pathway (2004), J. Bacteriol., 186, 61-67.
[Chu 2003c] Chu, X.; Li, D. Expression, purification, and characterization of His20 mutants of rat mevalonate kinase (2003), Protein Expr. Purif., 32, 75-82.
[Hedl 2004] Hedl, M.; Rodwell, V.W. Enterococcus faecalis mevalonate kinase (2004), Protein Sci., 13, 687-693.
[Sgraja 2007] Sgraja, T.; Smith, T.K.; Hunter, W.N. Structure, substrate recognition and reactivity of Leishmania major mevalonate kinase (2007), BMC Struct. Biol., 7, 20.
[Hoffmann 2005] Hoffmann, F.; Lohse, P.; Stojanov, S.; Shin, Y.S.; Renner, E.D.; Kery, A.; Zellerer, S.; Belohradsky, B.H. Identification of a novel mevalonate kinase gene mutation in combination with the common MVK V377I substitution and the low-penetrance TNFRSF1A R92Q mutation (2005), Eur. J. Hum. Genet., 13, 510-512.
[Qiu 2006] Qiu, Y.; Li, D. Bifunctional inhibitors of mevalonate kinase and mevalonate 5-diphosphate decarboxylase (2006), Org. Lett., 8, 1013-1016.
[Kone-Paut 2007] Kone-Paut, I.; Sanchez, E.; Le Quellec, A.; Manna, R.; Touitou, I. Autoinflammatory gene mutations in Behcet's disease (2007), Ann. Rheum. Dis., 66, 832-834.
[Kuijk 2008] Kuijk, L.M.; Beekman, J.M.; Koster, J.; Waterham, H.R.; Frenkel, J.; Coffer, P.J. HMG-CoA reductase inhibition induces IL-1beta release through Rac1/PI3K/PKB-dependent caspase-1 activation (2008), Blood, 112, 3563-3573.
[Topaloglu 2008] Topaloglu, R.; Ayaz, N.A.; Waterham, H.R.; Yuece, A.; Gumruk, F.; Sanal, O. Hyperimmunoglobulinemia D and periodic fever syndrome; treatment with etanercept and follow-up (2008), Clin. Rheumatol., 27, 1317-1320.
[Ikeda 2008] Ikeda, S.; Nakamura, K.; Kogure, K.; Omori, Y.; Yamashita, S.; Kubota, K.; Mizutani, T.; Miyamoto, K.; Minegishi, T. Effect of estrogen on the expression of luteinizing hormone-human chorionic gonadotropin receptor messenger ribonucleic acid in cultured rat granulosa cells (2008), Endocrinology, 149, 1524-1533.
[Sornsakrin 2008] Sornsakrin, M.; Wenner, K.; Ganschow, R. B cell cytopenia in two brothers with hyper-IgD and periodic fever syndrome (2008), Eur. J. Pediatr., 168, 825-831.
[Breton Martinez 2007] Breton Martinez, J.R.; Canovas Martinez, A.; Casana Perez, S.; Escriba Alepuz, J.; Gimenez Vazquez, F. Mevalonic aciduria: report of two cases (2007), J. Inherit. Metab. Dis., 30, 829.
[van der hilst 2008] van der hilst, J.C.H.; Kluve-Beckerman, B.; Bodar, E.J.; van der Meer, J.W.M.; Drenth, J.P.H.; Simon, A. Lovastatin inhibits formation of AA amyloid (2008), J. Leukocyte Biol., 83, 1295-1299.
[Anthony 2008] Anthony, J.R.; Anthony, L.C.; Nowroozi, F.; Kwon, G.; Newman, J.D.; Keasling, J.D. Optimization of the mevalonate-based isoprenoid biosynthetic pathway in Escherichia coli for production of the anti-malarial drug precursor amorpha-4,11-diene (2008), Metab. Eng., 11, 13-19.
[Marcuzzi 2008] Marcuzzi, A.; Pontillo, A.; De Leo, L.; Tommasini, A.; Decorti, G.; Not, T.; Ventura, A. Natural isoprenoids are able to reduce inflammation in a mouse model of mevalonate kinase deficiency (2008), Pediatr. Res., 64, 177-182.
[Nevyjel 2007] Nevyjel, M.; Pontillo, A.; Calligaris, L.; Tommasini, A.; DOsualdo, A.; Waterham, H.R.; Granzotto, M.; Crovella, S.; Barbi, E.; Ventura, A. Diagnostics and therapeutic insights in a severe case of mevalonate kinase deficiency (2007), Pediatrics, 119, e523-e527.
[Ammouri 2007] Ammouri, W.; Cuisset, L.; Rouaghe, S.; Rolland, M.; Delpech, M.; Grateau, G.; Ravet, N. Diagnostic value of serum immunoglobulinaemia D level in patients with a clinical suspicion of hyper IgD syndrome (2007), Rheumatology, 46, 1597-1600.
[Lequerre 2007] Lequerre, T.; Vittecoq, O.; Pouplin, S.; Klemmer, N.; Mejjad, O.; Daragon, A.; Prieur, A.M.; Le Loet, X. Mevalonate kinase deficiency syndrome with structural damage responsive to anakinra (2007), Rheumatology, 46, 1860-1862.
[Potter 1997b] Potter, D.; Miziorko, H.M. Identification of catalytic residues in human mevalonate kinase (1997), J. Biol. Chem., 272, 25449-25454.
[Kudoh 2009] Kudoh, T.; Park, C.S.; Lefurgy, S.T.; Sun, M.; Michels, T.; Leyh, T.S.; Silverman, R.B. Mevalonate analogues as substrates of enzymes in the isoprenoid biosynthetic pathway of Streptococcus pneumoniae (2009), Bioorg. Med. Chem., 18, 1124-1134.
[Takase 2009] Takase, H.; Yano, S.; Yamaguchi, T.; Kanazawa, I.; Hayashi, K.; Yamamoto, M.; Yamauchi, M.; Sugimoto, T. Parathyroid hormone upregulates BMP-2 mRNA expression through mevalonate kinase and Rho kinase inhibition in osteoblastic MC3T3-E1 cells (2009), Horm. Metab. Res., 41, 861-865.
[Steichen 2009] Steichen, O.; van der Hilst, J.; Simon, A.; Cuisset, L.; Grateau, G. A clinical criterion to exclude the hyperimmunoglobulin D syndrome (mild mevalonate kinase deficiency) in patients with recurrent fever (2009), J. Rheumatol., 36, 1677-1681.
[Zhuang 2012] Zhuang, N.; Seo, K.H.; Chen, C.; Zhou, J.; Kim, S.W.; Lee, K.H. Crystallization and preliminary X-ray diffraction analysis of mevalonate kinase from Methanosarcina mazei (2012), Acta Crystallogr. Sect. F, 68, 1560-1563.
[Primak 2011] Primak, Y.A.; Du, M.; Miller, M.C.; Wells, D.H.; Nielsen, A.T.; Weyler, W.; Beck, Z.Q. Characterization of a feedback-resistant mevalonate kinase from the archaeon Methanosarcina mazei (2011), Appl. Environ. Microbiol., 77, 7772-7778.
[Nishimura 2013] Nishimura, H.; Azami, Y.; Miyagawa, M.; Hashimoto, C.; Yoshimura, T.; Hemmi, H. Biochemical evidence supporting the presence of the classical mevalonate pathway in the thermoacidophilic archaeon Sulfolobus solfataricus (2013), J. Biochem., 153, 415-420.
[Yang 2002] Yang, D.; Shipman, L.W.; Roessner, C.A.; Scott, A.I.; Sacchettini, J.C. Structure of the Methanococcus jannaschii mevalonate kinase, a member of the GHMP kinase superfamily (2002), J. Biol. Chem., 277, 9462-9467.
[Kumari 2015] Kumari, U.; Vishwakarma, R.K.; Sonawane, P.; Abbassi, S.; Khan, B.M. Biochemical characterization of recombinant mevalonate kinase from Bacopa monniera (2015), Int. J. Biol. Macromol., 72, 776-783.
[Nyati 2015] Nyati, P.; Rivera-Perez, C.; Noriega, F.G. Negative feedbacks by isoprenoids on a mevalonate kinase expressed in the corpora allata of mosquitoes (2015), PLoS ONE, 10, e0143107.
[Ferreira 2016] Ferreira, E.R.; Horjales, E.; Bonfim-Melo, A.; Cortez, C.; da Silva, C.V.; De Groote, M.; Sobreira, T.J.; Cruz, M.C.; Lima, F.M.; Cordero, E.M.; Yoshida, N.; da Silveira, J.F.; Mortara, R.A.; Bahia, D. Unique behavior of Trypanosoma cruzi mevalonate kinase: A conserved glycosomal enzyme involved in host cell invasion and signaling (2016), Sci. Rep., 6, 24610.
[Chen 2017] Chen, Q.; Yan, J.; Meng, X.; Xu, F.; Zhang, W.; Liao, Y.; Qu, J. Molecular cloning, characterization, and functional analysis of acetyl-CoA C-acetyltransferase and mevalonate kinase genes involved in terpene trilactone biosynthesis from Ginkgo biloba (2017), Molecules, 22, 74 .
[Li 2020] Li, M.; Min, W.; Wang, J.; Wang, L.; Li, Y.; Zhou, N.; Yang, Z.; Qian, Q. Effects of mevalonate kinase interference on cell differentiation, apoptosis, prenylation and geranylgeranylation of human keratinocytes are attenuated by farnesyl pyrophosphate or geranylgeranyl pyrophosphate (2020), Exp. Therap. Med., 19, 2861-2870 .
[Bahia 2017] Bahia, D. A new trick for a conserved enzyme Mevalonate kinase, a glycosomal enzyme, can be secreted by Trypanosoma cruzi and modulate cell invasion and signaling. Is it another moonlighting enzyme? (2017), Front. Cell. Infect. Microbiol., 7, 426 .
[Duarte 2018] Duarte, D.P.; Ferreira, E.R.; Lima, F.M.; Batista, F.; De Groote, M.; Horjales, E.; Miletti, L.C.; Bahia, D. Molecular characterization of Trypanosoma evansi mevalonate kinase (TeMVK) (2018), Front. Cell. Infect. Microbiol., 8, 223 .
[Glinos 2018] Glinos, G.; Pastar, I.; Giubellino, A.; Tomic-Canic, M.; Miteva, M.; Stone, R. Novel mevalonate kinase missense mutation in a patient with disseminated superficial actinic porokeratosis (2018), JAAD Case Rep., 4, 340-343 .
[Miller 2018] Miller, B.R.; Kung, Y. Structural insight into substrate and product binding in an archaeal mevalonate kinase (2018), PLoS ONE, 13, e0208419 .